hexabromocyclododecane
Carassius auratus, Comparative Toxicogenomics Database, MeSH C089796

Hexabromocyclododecane results in decreased activity of protein:
- CAT (PMID 23880106)

Effects on cell and tissue processes:
- hexabromocyclododecane results in decreased glutathione biosynthetic process, in Liver (PMID 23880106)
- hexabromocyclododecane results in decreased glutathione peroxidase activity, in Liver (PMID 23880106)
- hexabromocyclododecane results in increased membrane lipid catabolic process, in Liver (PMID 23880106)
- hexabromocyclododecane results in decreased superoxide dismutase activity, in Liver (PMID 23880106)
